2,2-dihydroxyspirilloxanthin = 2-oxospirilloxanthin + H2O
Rhea reaction RHEA:49348

Left side:
- 2,2-dihydroxyspirilloxanthin: CHEBI:91228; formula C42H60O4, charge 0; SMILES COC(C)(C)C/C=C/C(C)=C/C=C/C(C)=C/C=C/C(C)=C/C=C/C=C(C)/C=C/C=C(C)/C=C/C=C(C)/C=C/C(O)(O)C(C)(C)OC
Right side:
- 2-oxospirilloxanthin: CHEBI:64792; formula C42H58O3, charge 0; SMILES COC(C)(C)C/C=C/C(C)=C/C=C/C(C)=C/C=C/C(C)=C/C=C/C=C(C)/C=C/C=C(C)/C=C/C=C(C)/C=C/C(=O)C(C)(C)OC
- H2O [water]: CHEBI:15377; formula H2O, charge 0; SMILES O
Reaction SMILES (left to right): COC(C)(C)C/C=C/C(C)=C/C=C/C(C)=C/C=C/C(C)=C/C=C/C=C(C)/C=C/C=C(C)/C=C/C=C(C)/C=C/C(O)(O)C(C)(C)OC>>COC(C)(C)C/C=C/C(C)=C/C=C/C(C)=C/C=C/C(C)=C/C=C/C=C(C)/C=C/C=C(C)/C=C/C=C(C)/C=C/C(=O)C(C)(C)OC.[H]O[H]
Status: approved, chemically balanced.
Cross-references: MetaCyc RXN-15628
Comment: RHEA:49348 part of RHEA:33039

Enzymes curated in Swiss-Prot (2 proteins, 2 organisms):
- Rhodobacter capsulatus (strain ATCC BAA-309 / NBRC 16581 / SB1003): crtA, Spheroidene monooxygenase (P17055; curator inference; PMID:19136077)
- Rubrivivax gelatinosus (Rhodocyclus gelatinosus) (Rhodopseudomonas gelatinosa): crtA, Spheroidene monooxygenase (Q83YH3; physiological direction left-to-right; curator inference; PMID:19136077)

Literature: PMID:20851979, PMID:19136077
